Pathway figure: Diagrammatic representation of the biogenesis and function of miRNA
Paper: MicroRNAs as biomarkers and molecular mediators of cognitive dysfunction in schizophrenia. Nabila M. Adly, et al. J Neural Transm (Vienna). 2025 Aug 8;133(1). PMC12827302, F2
Possible Homo sapiens genes, matched automatically to the figure's text: DROSHA, DGCR8, RAN, AGO2

Caption: Diagrammatic representation of the biogenesis and function of miRNA. RNA polymerase II/III transcription, which is transcribed from genomic DNA into primary transcripts (pri-miRNAs), is typically the first step in the biogenetic pathway and associated roles of miRNAs in cells. In the nucleus, Dorsha/DGCR8 cleaves pri-miRNA to create miRNA precursors (pre-miRNA), which are then transported to the cytoplasm by exportin-5 and further converted by Dicer/TRBP into double-stranded RNA: miRNA*/miRNA. While the complementary strand, miRNA*, degrades, mature miRNAs can bind to RNA-induced silencing complex (RISC) assemblies and direct the translational repression of target mRNA
